Chrdl2 (MGI:MGI:1916371)
Organism: Mus musculus
Type: Gene Ontology causal activity model

Annotated activities:
- Chrdl2 acts causally upstream of or within negative regulation of BMP signaling pathway [PMID 14660436]
- Chrdl2 acts causally upstream of or within cell differentiation (results in acquisition of features of chondrocyte) [PMID 14660436]
- Chrdl2 has protein binding; input Gdf5 [PMID 14660436]
- Chrdl2 has protein binding; input Bmp5 [PMID 14660436]
- Chrdl2 has protein binding; input Bmp2 [PMID 14660436]
- Chrdl2 has protein binding; input Bmp6 [PMID 14660436]
- Chrdl2 has protein binding; input Bmp4 [PMID 14660436]
- Chrdl2 has protein binding; input Bmp7 [PMID 14660436]
- Chrdl2 has protein binding; input Gdf7 [PMID 14660436]